Left side:
- a ganglioside GT1balpha [β-D-galactosyl-(1→3)-[N-acetyl-α-neuraminosyl-(2→6)]-N-acetyl-β-galactosaminyl-(1→4)-[N-acetyl-α-neuraminosyl-(2→8)-N-acetyl-α-neuraminosyl-(2→3)]-β-D-galactosyl-(1→4)-β-D-glucosyl-(1↔1')-ceramide(3−)]: CHEBI:142069; formula C63H98N5O47R2, charge -3; SMILES [1*][C@@H](O)[C@H](CO[C@@H]1O[C@H](CO)[C@@H](O[C@@H]2O[C@H](CO)[C@H](O[C@@H]3O[C@H](CO[C@]4(C(=O)[O-])C[C@H](O)[C@@H](NC(C)=O)[C@H]([C@H](O)[C@H](O)CO)O4)[C@H](O)[C@H](O[C@@H]4O[C@H](CO)[C@H](O)[C@H](O)[C@H]4O)[C@H]3NC(C)=O)[C@H](O[C@]3(C(=O)[O-])C[C@H](O)[C@@H](NC(C)=O)[C@H]([C@H](O)[C@@H](CO)O[C@]4(C(=O)[O-])C[C@H](O)[C@@H](NC(C)=O)[C@H]([C@H](O)[C@H](O)CO)O4)O3)[C@H]2O)[C@H](O)[C@H]1O)NC([2*])=O
- CMP-N-acetyl-beta-neuraminate [CMP-N-acetyl-β-neuraminate(2−)]: CHEBI:57812; formula C20H29N4O16P, charge -2; SMILES CC(=O)N[C@H]1[C@H]([C@H](O)[C@H](O)CO)O[C@](OP(=O)([O-])OC[C@H]2O[C@@H](n3ccc(N)nc3=O)[C@H](O)[C@@H]2O)(C(=O)[O-])C[C@@H]1O
Right side:
- a ganglioside GQ1b alpha [N-acetyl-α-neuraminosyl-(2→3)-β-D-galactosyl-(1→3)-[N-acetyl-α-neuraminosyl-(2→6)]-N-acetyl-β-D-galactosaminyl-(1→4)-[N-acetyl-α-neuraminosyl-(2→8)-N-acetyl-α-neuraminosyl-(2→3)]-β-D-galactosyl-(1→4)-β-D-glucosyl-(1↔1')-ceramide(4−)]: CHEBI:141711; formula C74H114N6O55R2, charge -4; SMILES [1*][C@@H](O)[C@H](CO[C@@H]1O[C@H](CO)[C@@H](O[C@@H]2O[C@H](CO)[C@H](O[C@@H]3O[C@H](CO[C@]4(C(=O)[O-])C[C@H](O)[C@@H](NC(C)=O)[C@H]([C@H](O)[C@H](O)CO)O4)[C@H](O)[C@H](O[C@@H]4O[C@H](CO)[C@H](O)[C@H](O[C@]5(C(=O)[O-])C[C@H](O)[C@@H](NC(C)=O)[C@H]([C@H](O)[C@H](O)CO)O5)[C@H]4O)[C@H]3NC(C)=O)[C@H](O[C@]3(C(=O)[O-])C[C@H](O)[C@@H](NC(C)=O)[C@H]([C@H](O)[C@@H](CO)O[C@]4(C(=O)[O-])C[C@H](O)[C@@H](NC(C)=O)[C@H]([C@H](O)[C@H](O)CO)O4)O3)[C@H]2O)[C@H](O)[C@H]1O)NC([2*])=O
- CMP [cytidine 5'-monophosphate(2−)]: CHEBI:60377; formula C9H12N3O8P, charge -2; SMILES Nc1ccn([C@@H]2O[C@H](COP(=O)([O-])[O-])[C@@H](O)[C@H]2O)c(=O)n1
- H(+) [hydron]: CHEBI:15378; formula H, charge 1; SMILES [H+]
Reaction SMILES (left to right): [1*][C@@H](O)[C@H](CO[C@@H]1O[C@H](CO)[C@@H](O[C@@H]2O[C@H](CO)[C@H](O[C@@H]3O[C@H](CO[C@]4(C(=O)[O-])C[C@H](O)[C@@H](NC(C)=O)[C@]([H])([C@H](O)[C@H](O)CO)O4)[C@H](O)[C@H](O[C@@H]4O[C@H](CO)[C@H](O)[C@H](O)[C@H]4O)[C@H]3NC(C)=O)[C@H](O[C@]3(C(=O)[O-])C[C@H](O)[C@@H](NC(C)=O)[C@]([H])([C@H](O)[C@@H](CO)O[C@]4(C(=O)[O-])C[C@H](O)[C@@H](NC(C)=O)[C@]([H])([C@H](O)[C@H](O)CO)O4)O3)[C@H]2O)[C@H](O)[C@H]1O)NC([2*])=O.[H][C@@]1([C@H](O)[C@H](O)CO)O[C@](OP(=O)([O-])OC[C@H]2O[C@@H](N3C=CC(N)=NC3=O)[C@H](O)[C@@H]2O)(C(=O)[O-])C[C@H](O)[C@H]1NC(C)=O>>[1*][C@@H](O)[C@H](CO[C@@H]1O[C@H](CO)[C@@H](O[C@@H]2O[C@H](CO)[C@H](O[C@@H]3O[C@H](CO[C@]4(C(=O)[O-])C[C@H](O)[C@@H](NC(C)=O)[C@]([H])([C@H](O)[C@H](O)CO)O4)[C@H](O)[C@H](O[C@@H]4O[C@H](CO)[C@H](O)[C@H](O[C@]5(C(=O)[O-])C[C@H](O)[C@@H](NC(C)=O)[C@]([H])([C@H](O)[C@H](O)CO)O5)[C@H]4O)[C@H]3NC(C)=O)[C@H](O[C@]3(C(=O)[O-])C[C@H](O)[C@@H](NC(C)=O)[C@]([H])([C@H](O)[C@@H](CO)O[C@]4(C(=O)[O-])C[C@H](O)[C@@H](NC(C)=O)[C@]([H])([C@H](O)[C@H](O)CO)O4)O3)[C@H]2O)[C@H](O)[C@H]1O)NC([2*])=O.NC1=NC(=O)N([C@@H]2O[C@H](COP(=O)([O-])[O-])[C@@H](O)[C@H]2O)C=C1.[H+]
Status: preliminary, chemically balanced.

These participants make up RHEA:79667: a ganglioside GT1balpha + CMP-N-acetyl-beta-neuraminate = a ganglioside GQ1b alpha + CMP + H(+)
Comment: Both compounds have been experimentally shown but not their conversion. Based on the alpha-2,3-sialyltransferase catalytic activity of enzymes such as ST3GAL4 and ST3GAL2 (Q11206 and Q16842) we infer this reaction takes place.
General form of 1 reaction(s):
- a ganglioside GT1balpha  (d18:1(4E)) + CMP-N-acetyl-beta-neuraminate = a ganglioside GQ1balpha (d18:1(4E)) + CMP + H(+) (RHEA:79923)
